Enzyme: mannosylglycerate synthase
EC 2.4.1.269
Class: Transferases > Glycosyltransferases > Hexosyltransferases
Systematic name: GDP-alpha-D-mannose:D-glycerate 2-alpha-D-mannosyltransferase

Reaction:
GDP-alpha-D-mannose + D-glycerate = GDP + 2-O-(alpha-D-mannopyranosyl)-D-glycerate

Reactions in KEGG:
GDP-mannose + D-Glycerate <=> GDP + 2-O-(alpha-D-Mannosyl)-D-glycerate (R09666)

Substrates:
GDP-alpha-D-mannose; D-glycerate

Products:
GDP; 2-O-(alpha-D-mannopyranosyl)-D-glycerate

Pathways:
Fructose and mannose metabolism (map00051)
Metabolic pathways (map01100)

Comment:
Rhodothermus marinus can also form mannosylglycerate via a two-step pathway catalysed by EC 2.4.1.217 (mannosyl-3-phosphoglycerate synthase) and EC 3.1.3.70 (mannosyl-3-phosphoglycerate phosphatase) [1]. Depending on experimental conditions mannosylglycerate synthase is more or less specific for the GDP-mannose and D-glycerate [1,2].

Orthologs:
mannosylglycerate synthase (mgs, K18818)

History:
EC 2.4.1.269 created 2011

References:
Martins LO et al. Biosynthesis of mannosylglycerate in the thermophilic bacterium Rhodothermus marinus. Biochemical and genetic characterization of a mannosylglycerate synthase. J Biol Chem 274:35407-14 (1999) PMID:10585410
Flint J et al. Structural dissection and high-throughput screening of mannosylglycerate synthase. Nat Struct Mol Biol 12:608-14 (2005) PMID:15951819
